Deleted entry
EC 2.4.1.75
Class: Transferases > Glycosyltransferases > Hexosyltransferases

Comment
* Deleted entry: UDP-galacturonosyltransferase. Insufficient evidence to conclude that this is a different enzyme from EC 2.4.1.43, polygalacturonate 4-alpha-galacturonosyltransferase

History
* EC 2.4.1.75 created 1976, deleted 2005
